Targeting the Hedgehog pathway in cancer
PMC3126020

Possible Homo sapiens genes, matched automatically to the figure's text: PTCH1, SMO, SUFU, BCL2
